Pathway figure: Natural products intervene in non-alcoholic fatty liver disease by regulating the AMPK signaling pathway: preclinical evidence and mechanism
Paper: Natural products intervene in non-alcoholic fatty liver disease by regulating the AMPK signaling pathway: preclinical evidence and mechanism. Chuyue Zhang, et al. Front Pharmacol. 2025 Nov 26;16(NA). PMC12689597, F3

Caption: Sketch of AMPK signaling pathway mechanism
